Regulon: HAC1 regulon
Organism: Saccharomyces cerevisiae S288c
Source: YEASTRACT+ (part 2 of 2)
Targets: 3624 genes: 22 with DNA binding evidence, 3618 with expression evidence, 16 with both
Sign: positive means that the factor raises the gene's expression
Systematic name: YFL031W
Product: transcription factor HAC1

ARG7, UBX4, PDS5, ADH3, AIP1, SNO1, SNZ1, SRT1, LAF1, YPK2, ASC1, NCW1, EPO1, RRB1, SIP5, RPL13B, RIM13, DNF3, MSS11, MME1, MLH1, CEP3, MMT1, SPT21, SGS1,
GYL1, CLN1, ROT1, ERG2, TOM40, PFK2, ERG12, GUA1, ERG8, FMP42, FSH2, UBP8, MRE11, MRPL44, RNA1, TAF9, BCH1, DFG5, CUS1, RPL20A, RSN1, ZDS1, BUL1, NGL2, ABZ2,
HAS1, GSR1, LCB1, SCW10, GAS1, PSE1, NIP1, ELP6, DIA1, YMR317W, ADH6, PFA3, PHA2, RFA2, SKP2, STB1, TOS6, CLA4, MON2, PCL1, CAF40, WSC2, POP3, ERG24, PRM1,
GOR1, SEC2, POL2, ORC5, MRPL17, RPA49, CRS1, VPS75, SLA2, ZWF1, SIN4, URE2, SQS1, POP1, ADE12, ALG9, RRG9, MER1, SSB2, YNL208W, RTT106, CHS1, DUG3, KAR1, MRPL19,
PBR1, RPS3, SKO1, BNI5, YCK2, GIM3, INN1, SRV2, KRE33, TEP1, NAF1, NMA111, TOM70, NCS2, DBP2, RPS7B, APP1, YPT53, YNL092W, NST1, RHO2, TOP2, MKT1, MLF3, RNH201,
RPL16B, NOP2, ARP5, MSG5, COG5, ALG11, LAP2, IDH1, NCE103, BCL1, HDA1, ARK1, PUB1, PET8, DOM34, CIT1, VPS27, CSE2, PHO91, YNR014W, SMM1, RCF2, YNR021W, CPR8, ZNG1,
PPG1, RSM19, DBP6, MVD1, FPK1, YNR048W, BRE5, POP2, HOL1, MNT4, PUL3, YNR064C, YNR065C, YNR066C, YOL163W, HXT11, FRE7, NOP8, RPL25, TRM13, RPL18A, PTH4, SKM1, MSB4, SHR5,
WSC3, SDD3, WRS1, COQ3, SPO21, MSH2, DUF1, THP1, RTG1, RIB2, MET22, CRT10, APM4, PRS5, PSH1, AIM39, SPE2, GSH2, LDS2, NOP12, RPS15, RPP2A, MSE1, YAP7, MIM1,
YOL024W, DIS3, TOS7, ESC8, CMK2, PLB3, RCL1, CSI2, SIN3, RTS1, DDL1, BUB3, CIN5, HMS1, SHE4, PEP12, DBP5, ETT1, ASE1, LPL1, SLD7, CKA2, YOR062C, RPL3, ALG8,
DIA2, TGL5, TCB1, YVC1, NUP1, VAM3, RGS2, LEU9, INP53, CEX1, RPT5, RIO1, PFY1, UBP2, RGA1, ADE2, VPS17, BAG7, SIA1, SFL1, ARP8, THI80, RPB2, PDR5, ISN1,
PUP1, MTR10, RPS28A, GLN4, LCB4, MPC54, LAS17, SER1, TUF1, LIP5, MCA1, HIS3, GEP3, RET1, PTP2, NPT1, SAS5, RUD3, RFC1, STE13, RCN2, MCT1, RPB8, MKK1, HES1,
YOR238W, MET7, SRL1, NAT5, RPT4, GCD1, PAC1, YTM1, RIM20, HEM4, RFM1, PLP2, RDL2, YOR296W, TIM18, MUM3, BUD7, RAX1, NOP58, SFG1, LDB19, PRO2, SCD5, VMA4, ALA1,
CIN1, SOG2, VTS1, PDE2, PRT1, PRE10, NDD1, YOR385W, SAM3, PBI1, KEL3, FUM1, CUB1, APM1, CLN2, BBP1, HFI1, RPL36B, GYP5, RBD2, YPL245W, SRP68, CIN2, RVB2, NSL1,
SSO1, CET1, NEW1, FLC1, THI6, APL5, DDC1, NAB3, POS5, RTT10, SPT14, MRPL40, SVS1, CDC60, PRM4, RAD53, ATG5, KES1, RPL33A, MKK2, ISU1, RPL5, SPO19, KAP120, TFB2,
MRP51, YPL113C, CAR1, GDE1, DPC25, MSD1, FMP30, MSY1, RLM1, YPL088W, ELP3, SEN54, RPL21B, UBP16, MUK1, BTS1, HTC1, CWC27, TIM50, ALD6, SUR1, DIG1, MET31, EGD1, SVL3,
PHO85, ERG10, ULP1, CIP1, TAF3, RQC2, CIT3, AIM45, HAL1, RLF2, AGC1, EAF3, YME1, APL4, SRO7, HTS1, ARP7, GLN1, VMA13, TIF5, RPL43A, MAK3, YPR063C, ROX1, UBA3,
ISA2, SPE3, MED1, NOT5, TKL1, OPY2, YPR078C, GRS2, YPR084W, SRP54, YPR089W, PRE2, FHL1, RPN7, RPC40, MRI1, YLH47, NAT3, TOM5, RRP9, KAR3, NOC4, NCA2, KRE6, SGV1,
ORC4, TIF3, MMS1, RHO1, NUT2, JIP5, BSP1, VPS4, SGE1, ARR1, FLC2, GEM1, PTA1, ERV46, CDC24, CLN3, YAL037W, FUN12, MYO4, LTE1, CCR4, TPD3, CYS3, MDM10, NUP60,
BUD14, KIN3, UIP3, IMD1, YBL112C, YBL111C, SRO77, RTG3, BNA4, BRN1, RPL32, SCS22, MAP2, RPL23A, BOI1, ILS1, AAR2, RPS8A, PRS4, SKT5, SHP1, YBL055C, PIN4, PSY4, FUI1,
PRE7, MRPL16, APL3, STU1, SHE1, RPL19B, NCL1, MCM2, PIM1, APN2, PEP1, FUS3, LAA2, ALK2, GPI18, CPP1, KAP104, CHS3, RPL4A, HMT1, CSG2, FAT1, TCM62, RPS11B, UBP14,
AKL1, BAP2, YBR071W, RDH54, ECM8, ECM33, RPG1, SEC18, SPT7, TEC1, MIS1, RPL19A, POL30, KHA1, TOK1, TRL1, IML2, ARP4, SCP160, NET1, PSF2, ARG2, UTP18, MPM1, NUP82,
BNA3, BIT61, TIM54, NSP1, LOH1, IRC18, VPS53, YEL076C-A, YAR010C, YGR035W-A, YGR109W-A, LSO2, YHL009W-B, YHL048C-A, YHL015W-A, YHR212W-A, YIL082W-A, YIL046W-A, DPA10, YLR342W-A, YMR315W-A, YNL097C-A, MIP6, YOR161C-C, YPL152W-A,
YBL005W-A, YBL101W-A, YBL071C-B, MNC1, AAP1

RNA-seq - wt vs TF overexpression (indirect evidence; Pincus 2014, PMID 25275008). Strain S288c. Condition: DTT and Tunicamycin. Genes positively regulated (82):
PAU8, DER1, THI2, SPS22, YCR050C, PRR2, UGX2, YDL124W, DIA3, FMP16, ADR1, CRF1, COX20, SWA2, URH1, DFM1, EUG1, FPR2, SPS1, HLR1, PAU10, DSF1, PAU2, PMI40, YFL040W,
ULI1, PTR3, PAU11, YGL260W, YGL230C, RTA1, LSC2, PAU13, DOG2, DOG1, ROF1, SGA1, HOP1, INO1, BNA2, ECM27, LIH1, STE3, MCD4, GAL2, YLR126C, ATG17, NBP1, ERO1, HUG1,
YET2, DDR48, ADD37, YMR187C, THI12, MPA43, HXT17, PAU20, HXT11, PHM7, SIL1, GCY1, HEM15, MPD1, PMT3, UBC11, YPL247C, REC8, DFP2, SEF1, GAL7, GAL1, GIP1, JEM1, KAR2,
YDR034C-D, YDR098C-B, YGR161W-C, YOR192C-C, YLR157W-D, YGL194C-A, DPM2

RNA-seq - wt vs TF mutant (indirect evidence; Van Dalfsen 2018, PMID 30016623). Strain BrUn1362. Condition: 5mM DTT. Genes positively regulated (522):
PAU8, YAL065C, ADH5, ICS2, DER1, SUL1, CHA1, POF1, YCL046W, MGR1, PDI1, YCL041C, YCL042W, GLK1, HIS4, FUS1, YCL023C, ADY2, ADP1, YCR018C-A, YCR041W, RRT12, YCR049C, YCR064C, COS7,
FMP45, YDL211C, NUS1, RPL41A, YDL172C, LDB17, RPL41B, YDL124W, YDL118W, TMA17, PMT1, PMT5, YET3, YDL068W, PSA1, KNH1, YDL032W, YDL026W, DIA3, YDL023C, GPD1, GPM2, HEM13, DOA4, YDR102C,
STE5, INO2, YDR124W, CPP2, ADR1, CTA1, PHM6, SWA2, ASP1, MOR1, YDR396W, URH1, YDR401W, STE14, DFM1, ECM11, TSA2, MFA1, LPP1, EMI2, EUG1, FPR2, YDR526C, HLR1, STL1,
IRC4, HHY1, SDD1, CYC7, UTR5, PMI40, TIR1, PHM8, HOM3, HIS1, FCY21, GPP2, YER079W, YER084W, SBH1, SPI1, PET122, MYG1, YFL063W, SNO3, SEC53, YFL032W, HAC1, STE2, GAT1,
YFL019C, HXT10, GSY1, ULI1, ERJ5, KEG1, ZRT1, YGL214W, EMP24, YGL199C, YGL193C, STR3, YGL182C, TOS3, RCK1, AMS1, YGL138C, YGL132W, SCS3, ARO5, TOS8, YGL081W, AGA2, BIL2, LEU1,
STF2, YGR018C, YGR022C, ACB1, RME1, YGR045C, SCM4, YGR064W, TPO2, YGR190C, YGR201C, LSC2, MGA1, COQ6, ERV29, BIO2, COS8, YHL042W, CBP2, MUP3, GUT1, WSC4, YHL026C, SNF6, AIM17,
MCO14, YHL017W, DUR3, STE20, SHU1, LAG1, RPL14B, LEU5, TCD1, GPA1, TIM10, SOD2, TDA3, YSC84, YSC83, ARG4, YHR020W, YHR022C, THR1, DAP2, SLT2, RRM3, ERC1, YHR033W, MSC7,
VMA10, BCD1, NCP1, DOG1, DDE1, INM1, FSH1, YHR049C-A, SMF2, SSZ1, SSF1, HTD2, DYS1, TRM5, PCL5, ERG7, OSH3, PTC7, YHR078W, LAM4, NAM8, RTC3, HXT4, HXT1, HXT5,
PAL2, SFB3, BIG1, KIC1, GRE3, TRR2, YHR112C, APE4, MSH1, EPT1, ARP1, YHR131C, NSG1, WSS1, SPL2, SPS100, YHR140W, RPL42B, CHS7, DCD1, PEX28, RTT107, LAM1, PEX18, PRP8,
CDC23, NMD3, ATG7, SPC97, ENO2, CTR2, FMO1, OYE2, SVP26, RGD3, GPI16, PTH1, ERG9, UTP9, SMN1, MNL1, SCH9, SET5, BAT1, CRG1, YHR210C, YHR214W, YHR214W-A, YIL175W, YIL165C,
POT1, YIL108W, YIL102C, SGA1, HOP1, GPP1, MMF1, PRM2, BAR1, YIL012W, MPH1, EGH1, FLO11, MGA2, HXT9, YJL218W, ASG7, PIR5, INO1, YJL152W, SET4, YJL027C, YJR018W, BNA1, YJR038C,
ANB1, KCH1, HIT1, OPI3, BNA2, YJR079W, ECM27, LIH1, CPA2, YJR115W, TDA4, DAN4, PAU16, TPO5, MCD4, YKL153W, OAC1, GFA1, YKL102C, CWP2, CWP1, MUD2, LHS1, AIM26, YKR040C,
YKR041W, TRK2, FLO10, YLL037W, GRC3, YLR030W, YLR031W, AFB1, NFG1, SUL2, LCL2, YLR126C, HRD3, BNA5, YLR232W, YLR235C, NEJ1, PDR8, BOP2, YLR278C, SEC72, YLR297W, HRI1, MET17, SPO77,
DIC1, YLR349W, ORM2, YLR366W, SEC61, YLR379W, YLR416C, GMC2, NGK1, SST2, ERO1, YML108W, TSL1, YML083C, HUG1, YML057C-A, USA1, ERV25, SEC59, YET2, YMR057C, ARG7, ISF1, YMR086C-A, YMR090W,
SNO1, SNZ1, PGM2, MED11, SHH3, SWP1, ADD37, YMR187C, YMR194C-A, SCJ1, SCS7, TDA1, YMR316C-A, PRM1, MPA43, CWC25, PPN2, SPS19, YNL194C, MDG1, MFA2, DBP2, CYB5, LEU4, GCD10,
SFB2, YIP3, YNL034W, YNL019C, PBI2, YNR025C, YNR061C, YNR071C, HXT17, COS10, PAU6, HXT11, ZPS1, NDJ1, IZH4, MPD2, PHM7, ARG1, YOL057W, THI20, DDR2, YOL037C, SIL1, YOL024W, HRD1,
YOR008W-B, YOR024W, CIN5, VHS3, KTR1, OST2, PNS1, HEM15, FYV12, YOR186W, BFR1, YOR199W, STE4, SPR2, YOR225W, DFR1, ABP140, CLP1, SEC63, OSW1, TPO4, HUA2, MPD1, YOR289W, SPS4,
FAA1, YOR318C, PMT3, FRT1, PDR10, KRE5, TYE7, PYK2, MEK1, YOR366W, AMF1, FDH1, YPL277C, SAM4, YPL251W, ATG41, GAL4, YPL247C, HUT1, YPL197C, YPL136W, SEC62, RPS9A, YPL073C, LCL1,
MRX11, SMA1, VTC3, IRC15, NCR1, SMK1, YPR077C, YPR078C, MRL1, VPS69, RRG8, AXL1, YPR150W, TDA6, YPR170C, DPM1, OPT2, YPR195C, HED1, YAL056C-A, YAL045C, PMT2, ERP2, ERP1, SWD1,
YAT1, FLO1, YBL065W, YBL029W, FUS3, GIP1, NRG2, RDH54, GWT1, PRY1, ICS3, JEM1, YJL067W, ZAP1, YJL043W, KAR2, YLL017W, SDC25, YAR009C, YER078W-A, YGR161C-D, YAR010C, YGR146C-A, YGR204C-A, YHL048C-A,
YHR007C-A, YHR175W-A, NBL1, YJR027W, YJR026W, YLR342W-A, YMR105W-A, CMC4, YMR230W-A, YNL284C-B, AMK1, YNL042W-B, YOR161C-C, YPL038W-A, YPR158W-A, YGR161W-C, YPR158W-B, COX26, YCL048W-A, YGL194C-A, DPM2, YJL077W-A

RNA-seq - wt vs TF mutant (indirect evidence; Van Dalfsen 2018, PMID 30016623). Strain BrUn1362. Condition: Control, YPD, 30.C. Genes positively regulated (312):
YAL065C, ADH5, RTC2, ICS2, HIS4, FUS1, AGP1, YCR018C-A, YCR022C, PAU3, COS7, GGC1, YDL187C, YDL186W, RPL41A, RPL41B, YDL118W, MCH1, KNH1, GPM2, MRH1, CPP3, ARO3, STE5, YDR124W,
HOM2, YDR222W, PHM6, STE14, MFA1, YEL073C, CYC7, TIR1, PHM8, HOM3, HIS1, GPP2, ALD5, SBH1, MET6, SNO3, YFL032W, HAC1, STE2, AUA1, YFR035C, HXK1, SDT1, YGL214W, YGL193C,
STR3, SUT1, RCK1, YGL152C, MET13, ARO5, PKP2, PNC1, AGA2, LEU1, MSB2, YGR018C, RME1, YGR045C, MEP1, TPO2, RTA1, MGA1, ENO1, BIO2, DFP4, ECM34, MUP3, RPL8A, OCA5,
WSC4, YHL026C, SNF6, SPO11, AIM17, MCO14, YHL017W, STE20, YHL005C, LAG1, RPL14B, LEU5, GPA1, TIM10, STP2, SOD2, TDA3, RPL27A, YSC84, ARG4, YHR020W, RPS27B, YHR022C, THR1, DAP2,
YHI9, RRM3, ERC1, MSC7, VMA10, NCP1, DOG1, DDE1, INM1, YHK8, FSH1, VMA22, GIC1, DYS1, PCL5, STE12, NAM8, RTC3, HXT4, PAL2, SFB3, SBE22, GRE3, MSH1, CIA2,
EPT1, ANS1, YHR131C, IGO2, SPL2, YHR140W, RPL42B, CHS7, DCD1, CRP1, PEX28, SPO16, RTT107, PEX18, YAP1801, MPC2, ENO2, ROF1, OYE2, PFS1, GPI16, NVJ1, SMN1, RPS4B, MNL1,
SET5, BAT1, YHR210C, YHR213W, YHR214W, YHR214W-A, YIL165C, NIT1, QDR2, HIS5, LYS12, GPP1, BAR1, MET28, FLO11, YIR020W-A, LYS1, YJL218W, YJL213W, ACO2, RPS14B, ASG7, PIR5, FAR1, PRM10,
YJL022W, YJL009W, TDH2, YJR018W, BNA1, YJR079W, STE18, CPA2, YJR115W, STR2, YJR146W, SRY1, STE6, YKL153W, OAC1, CWP2, CWP1, SRX1, YKR015C, YKR047W, FLO10, YLR030W, YLR031W, AFB1, NFG1,
NEJ1, YLR296W, YLR297W, MET17, DIC1, YLR366W, RPS22B, CAR2, GMC2, NGK1, SST2, PHO84, YML122C, YML012C-A, PLB2, ARG7, NAT4, ISF1, SNO1, SNZ1, SHH3, ADE17, DDR48, YMR173W-A, ICY1,
HOR7, ATR2, FET4, PRM1, MET2, BSC4, YNL266W, ADE12, MFA2, NRK1, LEU4, YNL019C, PBI2, YNR014W, LYS9, YNR068C, BSC5, MAN2, YOL153C, YOL150C, ARG8, IZH4, MET22, ARG1, YOL037C,
CIN5, HMS1, YOR050C, YOR053W, ORT1, PNS1, YOR186W, STE4, ODC2, HES1, TPO4, YOR302W, CPA1, YOR343C, TYE7, AMF1, YPL277C, YPL264C, ATG41, YIG1, RPL7B, GUP2, SSU1, RPS9A, SMK1,
YPR099C, AXL1, ASN1, MET16, YPR170C, BDH1, YAT1, FLO1, YAR066W, YAR068W, YBL065W, YBL029W, FUS3, ZTA1, FMP23, TEC1, ARG3, YJL043W, YLL017W, YAR009C, LYS20, YGR161C-D, YAR010C, YGR146C-A, YGR161C-C,
YGR240C-A, YJR027W, YJR026W, YKL096C-B, LYS21, YMR230W-A, AMK1, YOR161C-C, YPL257W-B, YHR214C-E, YPR158W-B, COX26

Ribo-seq: WT vs TF mutant (indirect evidence; Van Dalfsen 2018, PMID 30016623). Strain BrUn1362. Condition: 5mM DTT. Genes positively regulated (620):
YAL065C, FLO9, PHO5, ADH5, RTC2, ICS2, DER1, YBR277C, SUL1, MAL31, CHA1, MGR1, PDI1, YCL041C, YCL042W, GLK1, GFD2, HIS4, FUS1, AGP1, YCR006C, DFP3, ADP1, YCR013C, POL4,
SRD1, YCR018C-A, YCR025C, RRT12, FIG2, COS7, HBT1, FMP45, YDL218W, YDL211C, YCX1, NUS1, YDL162C, LDB17, YDL124W, YDL114W, TMA17, PMT1, PMT5, YET3, YDL068W, PSA1, KNH1, MRX9, DIA3,
GPD1, GPM2, YDL009C, MLG1, FYV1, YDR042C, HEM13, HEM12, YDR053W, DOA4, RAD55, RRP1, YDR102C, STE5, INO2, YDR124W, CPP2, ADR1, SPR28, CTA1, DON1, YDR278C, SWA2, SVF1, URH1,
PDR15, STE14, DFM1, YDR426C, YDR445C, ECM11, TSA2, MFA1, LPP1, EMI2, EUG1, FPR2, HLR1, YDR535C, STL1, SDD1, YEL045C, CYC7, SPF1, GCN4, PMI40, TIR1, PHM8, MEI4, HOM3,
HIS1, FCY21, GPP2, YER079W, SBH1, YER091C-A, YER097W, SSA4, YER119C-A, SPI1, MYG1, DMC1, ISC10, PUG1, YER186C, SNO3, THI5, AGP3, SEC53, YFL040W, YFL032W, HAC1, STE2, AUA1, CMK1,
GSY1, ULI1, ERJ5, KEG1, ADH4, ZRT1, RMR1, EMP24, STR3, TOS3, RCK1, AMS1, YGL152C, SCS3, ARO5, TOS8, YGL088W, PNC1, AGA2, LEU1, STF2, YGR018C, YGR025W, YGR039W, RME1,
SCM4, YGR069W, CTT1, YGR107W, YGR122W, TPO2, YGR182C, YGR201C, RTA1, MPC3, LSC2, MGA1, COQ6, YOR1, ERV29, BIO2, COS8, DFP4, YHL042W, EFM1, CBP2, GUT1, OCA5, WSC4, YHL026C,
SNF6, SPO11, AIM17, YHL017W, DUR3, YLF2, YAP3, STE20, SHU1, YHL005C, LAG1, LEU5, TCD1, NEM1, GPA1, TIM10, STP2, ERG11, SOD2, ARD1, YSC84, YSC83, ARG4, YHR020W, YHR022C,
VMA16, DAP2, RRM3, ERC1, YHR033W, NEL1, MSC7, VMA10, BCD1, NCP1, DOG1, DDE1, INM1, YHK8, FSH1, VMA22, GIC1, PAN5, SSZ1, SSF1, HTD2, DYS1, TRM5, PCL5, ERG7,
PTC7, NMD2, YHR078W, IRE1, LAM4, STE12, IPI1, RTC3, GAR1, HXT1, HXT5, SFB3, GEP4, BIG1, KIC1, GRE3, YHR112C, APE4, BZZ1, TOM71, MSH1, EPT1, FUR1, ARP1, ECM14,
NSG1, WSS1, SPL2, SPS100, YHR140W, CHS7, RPC10, DCD1, MTC6, RTT107, PEX18, MPC2, NMD3, ATG7, CTR2, FMO1, OYE2, YHR180W, SVP26, RGD3, GPI16, PTH1, ERG9, CTF8, LNP1,
UTP9, SMN1, MNL1, SKN7, SET5, BAT1, CRG1, YHR210C, YHR213W, YHR214W, YHR214W-A, PHO12, YIL165C, NIT1, YIL141W, AXL2, REV7, SGA1, HOP1, RGI2, GPP1, MMF1, PRM2, EMA17, BAR1,
YIL001W, MPH1, EGH1, RPR2, FLO11, DAL2, IMA4, HXT9, YJL218W, IMA5, YJL215C, YJL213W, YJL211C, ACO2, YJL195C, FAR1, INO1, YJL152W, YJL135W, IME2, SAG1, BNA1, ANB1, KCH1, HIT1,
LIA1, OPI3, BNA2, YJR079W, STE18, ECM27, CPA2, YJR115W, TDA4, RSF2, YJR149W, DAL5, PGU1, FRE2, JEN1, STE6, PXA2, FAT3, MCD4, PIR3, KDX1, YKL153W, OAC1, YKL106C-A, AAT1,
GFA1, CWP2, CWP1, MBR1, MUD2, LHS1, YKL053W, MMO1, FOX2, YKR012C, GAP1, YKR041W, UIP5, YSR3, GLG1, YKR073C, FLO10, YLL059C, YCT1, GRC3, YLR030W, YLR031W, AFB1, NFG1, YLR046C,
EMP46, GAL2, GAA1, SUL2, LCL2, YLR124W, YLR126C, ZRT2, IDP2, HRD3, BNA5, ARV1, RED1, NEJ1, PDR8, BOP2, YLR278C, ECI1, HRI1, MET17, EST2, YLR334C, YLR349W, ORM2, GRX8,
YLR365W, SEC61, NGK1, SST2, ERO1, MSC1, YML108W, YML101C-A, YML089C, YML083C, CYB2, USA1, YML012C-A, ERV25, MIN4, SEC59, YMR013W-A, SPO20, YET2, ARG7, KAR5, ISF1, YMR084W, YMR085W, VBA1,
YMR090W, SNZ1, YMR103C, PGM2, MED11, SHH3, YMR122C, REC114, SWP1, YMR158C-A, ALD3, DDR48, YMR173W-A, ADD37, YMR187C, YMR194C-A, YMR206W, SCJ1, MLO1, SCS7, ATR2, TDA1, YMR320W, PRM1, YNL276C,
MPA43, PPN2, SPS19, YNL198C, YNL195C, MDG1, MFA2, MEP2, DBP2, CYB5, LEU4, GCD10, SFB2, YIP3, YNL034W, PBI2, AGA1, BIO5, BIO3, YNR061C, YNR066C, PDR18, COS10, HXT11, ZPS1,
YOL150C, ARG8, RRI2, YOL107W, NDJ1, IZH4, MPD2, PHM7, ARG1, THI20, SIL1, YOL013W-A, HRD1, ALG6, AUS1, YOR015W, CIN5, HMS1, YOR041C, YOR082C, KTR1, OST2, BAG7, PNS1, DCS2,
HEM15, DCI1, FYV12, BFR1, YOR200W, STE4, DFR1, ABP140, CLP1, SEC63, YOR263C, TPO4, YOR277C, HUA2, MPD1, YOR289W, MUM3, CPA1, FAA1, YOR318C, PMT3, FRT1, PDR10, KRE5, UBC11,
TYE7, REV1, PYK2, YOR364W, ATF1, AMF1, SAM4, THI21, GAL4, HUT1, YPL136W, GDE1, SEC62, YDC1, SEC16, RPS9A, PMA2, VTC3, ULA1, ICL2, REC8, YPR015C, YPR077C, YPR078C, MRL1,
YPR096C, RRG8, AXL1, MEP3, YPR150W, TDA6, DPM1, OPT2, YPR195C, COX1, AI1, AI2, AI3, AI4, HED1, BI3, COX2, COX3, FUN19, PMT2, ERP2, ERP1, FLO1, YAR068W, YBL029W,
FUS3, YBR027C, GIP1, NRG2, ECM8, GWT1, ARG3, YJL086C, ICS3, JEM1, ZAP1, YJL043W, TAD2, KAR2, NFT1, YKR104W, SDC25, YAR009C, MHF2, YDR246W-A, YHR050W-A, NBL1, YIR021W-A, YIL171W, LYS21,
YMR175W-A, CMC4, YNL284C-B, YNL042W-B, HXT12, YOR293C-A, YRF1-8, YPL152W-A, YPR108W-A, YPR158W-A, YBL008W-A, YGR161W-C, COX26, WIP1, YCL048W-A, YDL022C-A, YGL194C-A, DPM2, YJL077W-A, MIN9

Ribo-seq: WT vs TF mutant (indirect evidence; Van Dalfsen 2018, PMID 30016623). Strain BrUn1362. Condition: Control, YPD, 30.C. Genes positively regulated (349):
YAL065C, LYS2, ADH5, RTC2, YBR224W, GLK1, HIS4, FUS1, AGP1, YCR018C-A, FIG2, EMA35, COS7, HO, YDL218W, GGC1, MRH1, CPP3, ARO3, STE5, YDR124W, ARO1, YDR157W, HOM2, YDR222W,
CRF1, LYS4, YDR278C, HXT6, STE14, YDR445C, MFA1, EMI2, YDR535C, IRC4, YEL073C, RMD6, YEL045C, CYC7, GCN4, TIR1, YAT2, HOM3, HIS1, GPP2, RGI1, ALD5, PTP3, SER3, MET6,
SPI1, AGP3, ALR2, RPL22B, HAC1, STE2, GSY1, IGD1, MET10, HXK1, ZRT1, SDT1, STR3, RCK1, MET13, ARO5, YGL088W, YGL081W, YGL072C, PKP2, PNC1, AGA2, LEU1, MSB2, RME1,
SCM4, MEP1, TPO2, RTA1, AMA1, ENO1, YGR269W, BIO2, YRF1-3, ECM34, YHL042W, MUP3, RPL8A, GUT1, WSC4, YHL026C, SNF6, SPO11, YHL017W, DUR3, STE20, LAG1, GPA1, TIM10, STP2,
SOD2, TDA3, RPL27A, ARD1, ARG4, DED81, YHR020W, YHR022C, MYO1, DAP2, YHI9, RRM3, ERC1, NEL1, BRL1, MSC7, VMA10, NCP1, DDE1, INM1, YHK8, FSH1, GIC1, PAN5, DYS1,
PCL5, NMD2, YHR078W, IRE1, LAM4, STE12, IPI1, HXT4, PAL2, SFB3, GEP4, BIG1, EPT1, ECM14, IGO2, SPS100, YHR140W, RPL42B, CRP1, SKG6, MTC6, SPO16, RTT107, PEX18, YAP1801,
MPC2, ATG7, ENO2, CTR2, OYE2, YHR180W, NVJ1, SMN1, MNL1, SET5, BAT1, YHR210C, YHR214W, YHR214W-A, PHO12, YIL165C, NIT1, YIL141W, AXL2, QDR2, HIS5, COX5B, LYS12, GPP1, BAR1,
MET28, FLO11, DAL2, LYS1, YJL218W, ACO2, RPS14B, ASG7, PIR5, FAR1, INO1, YJL135W, TDH2, MET3, BNA1, STE18, CPA2, PXP2, YJR115W, DMO1, RSF2, STR2, MET5, YJR149W, PGU1,
FRE2, SRY1, STE6, OAC1, CWP2, CWP1, YKL053W, MMO1, MET14, MET1, YKR073C, FLO10, YLL066C, YLL059C, YCT1, YLL020C, YLR030W, YLR031W, AFB1, NFG1, SUL2, YLR125W, YLR152C, BNA5, YLR252W,
RED1, NEJ1, YLR297W, MET17, SPO77, RPS22B, YLR402W, NGK1, SST2, PHO84, CYB2, PLB2, YMR013W-A, ARG7, KAR5, NAT4, ISF1, SNO1, SNZ1, PGM2, ADE17, YMR122C, DDR48, YMR173W-A, ICY1,
TDA1, YMR306C-A, YMR316C-A, FET4, PRM1, MET2, ADE12, PPN2, YNL179C, MDG1, MFA2, NRK1, LEU4, PBI2, YNR014W, AGA1, LYS9, BIO5, BIO3, YNR065C, YNR066C, YNR068C, BSC5, ARG8, IZH4,
SPO21, ARG1, DDR2, CIN5, CRC1, ORT1, BAG7, PNS1, DCS2, GAC1, STE4, ODC2, IRC13, TPO4, YOR302W, CPA1, SPS4, MRS2, ATF1, AMF1, YOR389W, FEX2, YPL264C, ATG41, RPL7B,
SSU1, RPS9A, HTC1, YPR027C, YPR096C, YPR099C, AXL1, ASN1, TDA6, MET16, YPR195C, AI1, BI4, BDH2, BDH1, FLO1, YAR066W, YAR068W, PHO11, YBL111C, YBL029W, FUS3, ZTA1, FMP23, NRG2,
RDH54, TEC1, AAC3, ARG3, YJL086C, YAR009C, LYS20, YGR161C-D, MIN10, YGL188C-A, YGR038C-B, YAR010C, YGR161C-C, YHR050W-A, YLR157C-B, LYS21, YLL066W-B, CMC4, YNL284C-B, YPR108W-A, YPR158W-A, YPR158W-B, YJL077W-A, DPC7

RNA-seq - wt vs TF mutant (indirect evidence; Van Dalfsen 2018, PMID 30016623). Strain BrUn1362. Condition: Tunicamycin. Genes positively regulated (620):
YBR144C, ADH5, RTC2, ICS2, DER1, SDS24, PBP2, SUL1, PHO89, POF1, YCL046W, MGR1, PDI1, YCL041C, YCL042W, GLK1, HIS4, FUS1, FRM2, AGP1, YCL021W-A, ILV6, ADY2, ADP1, YCR018C-A,
RRT12, YCR049C, YCR064C, YCR102W-A, COS7, YDL211C, YCX1, GGC1, NUS1, DLD1, LDB17, ARF2, STF1, YDL124W, YDL114W, TMA17, PMT1, PMT5, NDE2, YET3, BDF2, YDL068W, YDL062W, PSA1, KNH1,
MRX9, DIA3, GPD1, GPM2, YDR010C, ARO3, DOA4, FMP16, STE5, TMN2, HOM2, STB3, YDR199W, CPP2, PAM1, PHM6, SWA2, MOR1, IAT4, URH1, YDR401W, STE14, DFM1, GPI17, MFA1,
YDR476C, PHO8, CWC21, LPP1, GMC1, EMI2, GRH1, EUG1, FPR2, HLR1, STL1, IRC4, PAU10, PRB1, SOM1, HHY1, CYC7, SPF1, GTT3, UBC8, YEL008W, PMI40, PHM8, HOM3, PIC2,
HIS1, FCY21, GPP2, ICL1, ALD5, YER079W, SER3, SBH1, YER152C, PET122, SNO3, YFL032W, HAC1, STE2, GAT1, AUA1, GSY1, ULI1, ERJ5, KEG1, VEL1, ZRT1, RMR1, YGL235W, SAP4,
EMP24, YGL193C, STR3, MND1, TOS3, RCK1, ARI1, AMS1, ROG1, YGL138C, SOH1, SCS3, GPG1, ARO5, TOS8, YGL081W, MPC1, PYC1, PKP2, OCH1, PNC1, AGA2, LEU1, STF2, MSB2,
YGR018C, MSP1, GSC2, ACB1, RME1, MEP1, TPO2, ECL1, GPC1, RTS3, RTA1, LSC2, MGA1, ENO1, COQ6, ERV29, COS8, CBP2, YHL037C, GUT1, WSC4, RIM101, NPR3, AIM17, APM2,
YHL017W, DUR3, YAP3, STE20, SHU1, LAG1, HSE1, LEU5, GPA1, STP2, TDA3, DIA4, VPS29, SPO13, YSC84, YSC83, ARG4, YHR022C, THR1, DAP2, YHI9, SLT2, RRM3, MSC7, VMA10,
DOG1, DDE1, INM1, FSH1, SMF2, CUP1-1, VMA22, GIC1, PAN5, PCL5, ERG7, OSH3, PPE1, PTC7, YHR078W, LAM4, STE12, NAM8, RTC3, HXT4, HXT1, HXT5, PAL2, SFB3, BIG1,
KIC1, GRE3, TRR2, YHR112C, APE4, EPT1, ANS1, YHR130C, YHR131C, ECM14, IGO2, NSG1, WSS1, SPL2, YHR138C, SPS100, YHR139C-A, YHR140W, CHS7, CRP1, PEX28, TDA11, PEX18, YAP1801, MPC2,
CDC23, ATG7, ENO2, CTR2, FMO1, ROF1, OYE2, YHR180W, RGD3, GPI16, PTH1, SMN1, MNL1, SET5, BAT1, CRG1, YHR210C, YHR214W, YHR214W-A, SOA1, YIL165C, NIT1, YIL141W, AXL2, PRM5,
YIL108W, XBP1, SGA1, SEC28, HOP1, YIL060W, YIL059C, YIL055C, GPP1, APQ12, PRM2, BAR1, YIL001W, MPH1, EGH1, FLO11, MGA2, LYS1, HXT9, YJL213W, ACO2, TOH1, ASG7, TPK1, CIS3,
FAR1, INO1, YJL152W, ROQ1, PRM10, YJL107C, TDH2, LSM8, BNA1, KCH1, OPI3, BNA2, YJR079W, STE18, ECM27, LIH1, CPA2, YJR115W, TDA4, DAN4, SRY1, STE6, ADD66, TPO5, MCD4,
RCN1, YKL153W, NNR2, YKL147C, YKL131W, MYO3, OAC1, GFA1, APE1, CWP2, CWP1, SRX1, MUD2, LHS1, YET1, AIM26, MET14, OSH6, DAL80, YKR040C, YKR047W, TRK2, KTR2, SRL3, FLO10,
ADE16, YLR030W, YLR031W, PAU23, AFB1, NFG1, YLR046C, NRS1, EMP46, SUL2, ICT1, LCL2, YPS1, YPS3, YLR126C, PDC5, YLR169W, NCW2, HRD3, BNA5, YLR232W, YLR252W, NEJ1, PDR8, BOP2,
YLR278C, COQ11, SEC72, HRI1, MET17, TMA10, SPO77, DIC1, YLR349W, ORM2, YLR366W, RPS22B, SEC61, PUN1, YLR416C, YLR428C, NGK1, SST2, ERO1, YML122C, TSL1, YML083C, USA1, TSA1, YML012C-A,
ERV25, PLB1, SEC59, UBC7, SUB1, YET2, YMR052C-A, STB2, STV1, ARG7, ISF1, YMR090W, SNO1, SNZ1, PGM2, MED11, SHH3, ADE17, NCW1, SWP1, DDR48, YMR173W-A, ADD37, YMR187C, YMR194C-A,
YMR206W, SCJ1, ADG3, GAD1, HOR7, YMR254C, TDA1, YMR304C-A, YMR315W, DIA1, FET4, PRM1, MET2, BSC4, YNL266W, MPA43, YNL228W, YNL226W, PPN2, YNL208W, SPS19, MDG1, YNL150W, ALF1, MFA2,
YNL134C, LEU4, RAS2, YPT53, YNL092W, TPM1, SFB2, YIP3, YNL034W, YNL033W, YNL017C, PBI2, YNR014W, YNR025C, ALG12, YNR042W, LYS9, YNR066C, COS10, PAU6, HXT11, GAS4, RRI2, NDJ1, IZH4,
PHM7, MET22, ARG1, YOL057W, THI20, DDR2, YOL037C, SIL1, TOS7, CMK2, HRD1, ALG6, AUS1, YOR050C, VHS3, KTR1, YOR102W, OST2, ORT1, BAG7, PNS1, YRM1, HEM15, GSP2, BFR1,
YOR199W, STE4, RCN2, DFR1, HES1, ABP140, CLP1, SEC63, OSW1, TPO4, MPD1, YOR289W, SPS4, FAA1, YOR318C, PMT3, KRE5, TYE7, PYK2, GDH1, YOR385W, SAM4, YPL264C, ATG41, GAL4,
YPL247C, RPL7B, SVS1, PRM4, YPL136W, GDE1, SEC62, YPL088W, RPS9A, YPL073C, HTC1, LGE1, YPL044C, VTC3, NCR1, ULA1, ICL2, IRC16, SMK1, YPR077C, MRL1, VPS69, YPR092W, RRG8, AXL1,
YPR123C, ASN1, YPR150W, GPH1, MET16, YPR170C, DPM1, OPT2, YPR195C, HED1, GDH3, BDH2, FRT2, PMT2, ERP2, ERP1, SWD1, FLO1, YAR066W, YBL065W, YBL029C-A, FUS3, FIG1, GIP1, ZTA1,
FMP23, YBR051W, NRG2, TEC1, GWT1, ARG3, PRY1, ICS3, JEM1, BNA3, IKS1, ZAP1, YJL043W, KAR2, YLL017W, SDC25, YAR009C, MHF2, YGR161C-D, YGR038C-B, YAR010C, YGR146C-A, YGR161C-C, YHR022C-A, YHR175W-A,
YIR021W-A, YIR018C-A, YJR027W, YJR026W, YKL096C-B, LYS21, CMC4, YMR230W-A, YMR315W-A, YNL284C-B, AMK1, YOL155W-A, YPR158W-A, MNC1, YGR161W-C, YPR158W-B, WIP1, YGL194C-A, DPM2, YPR145C-A

Ribo-seq: WT vs TF mutant (indirect evidence; Van Dalfsen 2018, PMID 30016623). Strain BrUn1362. Condition: Tunicamycin. Genes positively regulated (596):
ADH5, ICS2, DER1, DUR12, SDS24, SUL1, POF1, MGR1, PDI1, YCL041C, YCL042W, GLK1, HIS4, FUS1, FRM2, AGP1, ADP1, YCR018C-A, YCR022C, MATALPHA1, RRT12, COS7, YDL211C, UGA4, YCX1,
GGC1, NUS1, DLD1, YDL172C, LDB17, STF1, YDL124W, YDL114W, TMA17, PMT1, PMT5, NDE2, YET3, BDF2, YDL068W, PSA1, KNH1, MRX9, DIA3, GPD1, GPM2, MLG1, ARO3, ENA5, HEM12,
TPI1, DOA4, FMP16, STE5, YDR124W, HOM2, CPP2, GIC2, SWA2, HXT7, GGA1, SDH6, IAT4, URH1, DFM1, THI74, MFA1, PHO8, CWC21, LPP1, SPG3, EMI2, EUG1, FPR2, HLR1,
YDR535C, STL1, YEL073C, PRB1, SOM1, YEL045C, CYC7, PXP1, GTT3, UBC8, GCN4, PMI40, TIR1, PHM8, HOM3, HIS1, FCY21, GPP2, RGI1, ALD5, YER079W, SER3, SBH1, YER097W, YER121W,
COM2, AGP3, RPL22B, YFL032W, HAC1, STE2, GAT1, HSP12, AUA1, CMK1, ULI1, RRT5, ERJ5, KEG1, YFR057W, ADH4, ZRT1, RMR1, ZIP2, SAP4, YPT32, EMP24, STR3, MND1, YGL182C,
TOS3, SPO74, YGL165C, ARI1, AMS1, YGL152C, ROG1, SOH1, SCS3, MET13, ARO5, TOS8, YGL081W, PYC1, PKP2, YGL041C, PNC1, AGA2, LEU1, STF2, MSB2, YGR018C, UGA1, YGR025W, GSC2,
ACB1, RME1, YGR069W, YGR107W, MEP1, TPO2, THI4, ECL1, GPC1, GTO1, RTS3, RTA1, SPG1, LSC2, MGA1, ENO1, COQ6, ERV29, BIO2, YRF1-3, COS8, DFP4, ECM34, YHL042W, MUP3,
RPL8A, GUT1, WSC4, SPO11, AIM17, APM2, YHL017W, STE20, SHU1, HSE1, LEU5, GPA1, STP2, TDA3, YSC84, YSC83, ARG4, DED81, YHR022C, THR1, YHI9, SLT2, YHR033W, MSC7, VMA10,
DOG1, DDE1, INM1, YHK8, FSH1, GIC1, PAN5, DYS1, TRM5, PCL5, PTC7, YHR078W, IRE1, LAM4, STE12, RTC3, HXT1, HXT5, PAL2, SFB3, BIG1, KIC1, GRE3, YPT35, TRR2,
YHR112C, APE4, TOM71, EPT1, IGO2, NSG1, WSS1, SPL2, YHR138C, YHR140W, CHS7, TDA11, PEX18, YAP1801, MPC2, ATG7, ENO2, CTR2, OYE2, YHR180W, RGD3, GPI16, PTH1, NVJ1, SMN1,
SET5, BAT1, CRG1, YHR214W, YHR214W-A, SDL1, YIL165C, NIT1, YIL141W, AXL2, REV7, PRM5, YIL108W, SGA1, YIL086C, SER33, HOP1, YIL055C, GPP1, PRM2, BAR1, YIL001W, MPH1, EGH1, MET28,
FLO11, LYS1, YJL211C, ACO2, MBB1, RPS14B, ASG7, PIR5, FAR1, INO1, ROQ1, PRM10, YJL107C, TDH2, MET3, LSM8, BNA1, KCH1, OPI3, BNA2, STE18, ECM27, CPA2, YJR115W, TDA4,
DMO1, STR2, YJR149W, PGU1, SRY1, JEN1, STE6, YKL165C-A, MCD4, KDX1, RCN1, YKL153W, NNR2, OAC1, YKL107W, GFA1, CWP2, CWP1, MBR1, LHS1, YKL066W, MMO1, URA6, MET14, OSH6,
FPT1, GAP1, YKR047W, YSR3, KTR2, YKR073C, SRL3, FLO10, YLL059C, HSU1, JLP1, YLR030W, YLR031W, AFB1, NFG1, YLR046C, SUL2, ICT1, LCL2, YPS1, YPS3, YLR126C, YLR152C, TFS1, NCW2,
BNA5, SYM1, YLR252W, YLR257W, RED1, NEJ1, PDR8, BOP2, SEC72, HRI1, MET17, EST2, REC102, YLR334C, DIC1, ORM2, RPS22B, YLR374C, SEC61, PUN1, YLR416C, ATG23, NGK1, SST2, ERO1,
MSC1, PHO84, YML101C-A, TSL1, YML094C-A, YML089C, YML084W, YML083C, USA1, TSA1, YML012C-A, SEC59, YET2, STB2, AAC1, ARG7, ISF1, YMR086C-A, YMR090W, SNO1, SNZ1, YMR103C, PGM2, MED11, SHH3,
ADE17, NCW1, SWP1, DDR48, YMR173W-A, ADD37, YMR194C-A, ICY1, YMR206W, SCJ1, GTO3, HOR7, MLO1, YMR254C, URA10, TDA1, YMR315W, DIA1, PRM1, MET2, YNL276C, MPA43, PPN2, YNL208W, SPS19,
YNL198C, SLZ1, YNL179C, MDG1, ALF1, MFA2, MEP2, YNL134C, MLS1, LEU4, RAS2, YPT53, SFB2, YIP3, YNL018C, PBI2, SPO1, YNR014W, AGA1, LYS9, BIO5, MNT4, YNR066C, PDR18, COS10,
IMA2, HXT11, ZPS1, ARG8, RRI2, SKM1, NDJ1, SPO21, PHM7, MET22, ARG1, YOL057W, THI20, DDR2, SIL1, TOS7, CMK2, HRD1, ALG6, AUS1, CRS5, GLO4, VHS3, KTR1, OST2,
ORT1, PNS1, HEM15, BFR1, STE4, RCN2, DFR1, ABP140, CLP1, YOR263C, TPO4, HUA2, MPD1, YOR289W, FAA1, YOR318C, PMT3, PDR10, KRE5, TYE7, PYK2, GDH1, ATF1, YOR385W, YPL277C,
YPL264C, THI21, ATG41, RPL7B, SVS1, PRM4, YPL136W, YPL114W, GDE1, SEC62, YPL088W, SEC16, RPS9A, HTC1, SMA1, VTC3, ULA1, HAL1, ICL2, REC8, SUT2, CSR2, YPR077C, YPR078C, MRL1,
RRG8, AXL1, ASN1, YPR150W, MET16, DPM1, OPT2, HED1, GDH3, BDH2, FUN19, PRP45, FRT2, PMT2, ERP2, ERP1, UIP3, FLO1, YAR066W, YAR068W, YBL111C, MOH1, RIB1, YBL029C-A, FUS3,
GIP1, ZTA1, FMP23, NRG2, TEC1, GWT1, ARG3, YJL086C, ICS3, JEM1, BNA3, IKS1, ZAP1, TAD2, KAR2, SDC25, YAR009C, MHF2, LYS20, YGR161C-D, YAR010C, YGR121W-A, YGR161C-C, YHR050W-A, YIR021W-A,
YJR027W, YJR026W, YLR157C-B, LYS21, CMC4, YMR315W-A, AMK1, YNL042W-B, HXT12, YRF1-8, MNC1, YBL008W-A, YGR161W-C, YPR158W-B, PLS1, WIP1, YGL194C-A, DPM2, MIN9, DPC7, YPR145C-A
